Clgn (MGI:MGI:107472)
Organism: Mus musculus
Type: Gene Ontology causal activity model

Annotated activities:
- Clgn has calcium ion binding [direct assay: PMID 8126001]
- Clgn acts causally upstream of or within single fertilization [genetic interaction: PMID 22621904]
- Clgn acts causally upstream of or within binding of sperm to zona pellucida [mutant phenotype: PMID 11784061]
- Clgn acts causally upstream of or within protein-containing complex assembly [mutant phenotype: PMID 11784061]
- Clgn has protein binding; input Pdcl; occurs in testis [physical interaction: PMID 22357757]
- Clgn has protein folding chaperone; input Adam2; occurs in sperm [mutant phenotype: PMID 22357757]
Other statements:
- Clgn (located in endoplasmic reticulum (part of testis; part of spermatid)) [direct assay: PMID 10495883]
- Clgn (located in nuclear envelope (part of spermatid; part of testis)) [direct assay: PMID 10495883]